Pathway: L-leucine biosynthesis
Organism: Parvibaculum lavamentivorans (strain DS-1 / DSM 13023 / NCIMB 13966)

Class: Amino-acid biosynthesis

Sub-pathway: L-leucine from 3-methyl-2-oxobutanoate
Step 1 of 4: 2-isopropylmalate synthase, gene leuA (Plav_0013), UniProt A7HP03, EC 2.3.3.13
  3-methyl-2-oxobutanoate + acetyl-CoA + H2O = (2S)-2-isopropylmalate + CoA + H(+) [RHEA:21524]
  Cofactors: Mg(2+)
  Location: Cytoplasm
  Function: Catalyzes the condensation of the acetyl group of acetyl-CoA with 3-methyl-2-oxobutanoate (2-ketoisovalerate) to form 3-carboxy-3-hydroxy-4-methylpentanoate (2-isopropylmalate).
  Evidence for the pathway: by sequence model
Step 2 of 4: 3-isopropylmalate dehydratase large subunit, gene leuC (Plav_1423), UniProt A7HT10, EC 4.2.1.33
  (2R,3S)-3-isopropylmalate = (2S)-2-isopropylmalate [RHEA:32287]
  Cofactors: [4Fe-4S] cluster
  Evidence for the pathway: by sequence model
Step 2 of 4: 3-isopropylmalate dehydratase small subunit, gene leuD (Plav_1424), UniProt A7HT11, EC 4.2.1.33
  (2R,3S)-3-isopropylmalate = (2S)-2-isopropylmalate [RHEA:32287]
  Evidence for the pathway: by sequence model
